Reaction: UDP (MNXM1102128) + an i antigen (MNXM1562964) = UDP-alpha-D-galactose (MNXM1104754) + an N-acetyl-beta-D-glucosaminyl-(1->3)-beta-D-galactosyl-(1->4)-N-acetyl-beta-D-glucosaminyl derivative (MNXM730725)
Not balanced or not checked.
Compounds:
- UDP (MNXM1102128; chebi:58223), C9H11N2O12P2, charge -3, SMILES O=C1C=CN([C@@H]2O[C@H](COP(=O)([O-])OP(=O)([O-])[O-])[C@@H](O)[C@H]2O)C(=O)N1
- an i antigen (MNXM1562964; metacycM:Lower-case-i-Antigens), C28H47N2O21*, charge 0, SMILES [*]O[C@@H]1O[C@H](CO)[C@@H](O[C@@H]2O[C@H](CO)[C@H](O)[C@H](O[C@@H]3O[C@H](CO)[C@@H](O[C@@H]4O[C@H](CO)[C@H](O)[C@H](O)[C@H]4O)[C@H](O)[C@H]3NC(C)=O)[C@H]2O)[C@H](O)[C@H]1NC(C)=O
- UDP-alpha-D-galactose (MNXM1104754; chebi:66914), C15H22N2O17P2, charge -2, SMILES O=C1C=CN([C@@H]2O[C@H](COP(=O)([O-])OP(=O)([O-])O[C@H]3O[C@H](CO)[C@H](O)[C@H](O)[C@H]3O)[C@@H](O)[C@H]2O)C(=O)N1
- an N-acetyl-beta-D-glucosaminyl-(1->3)-beta-D-galactosyl-(1->4)-N-acetyl-beta-D-glucosaminyl derivative (MNXM730725; chebi:134090), C22H37N2O16*, charge 0, SMILES [*]O[C@@H]1O[C@H](CO)[C@@H](O[C@@H]2O[C@H](CO)[C@H](O)[C@H](O[C@@H]3O[C@H](CO)[C@@H](O)[C@H](O)[C@H]3NC(C)=O)[C@H]2O)[C@H](O)[C@H]1NC(C)=O

The same reaction in each source database:
- MetaCyc: UDP-alpha-D-galactose + an N-acetyl-beta-D-glucosaminyl-(1,3)-beta-D-galactosyl-(1,4)-N-acetyl-beta-D-glucosaminyl-R => an i antigen + H+ + UDP

Names: beta-N-acetylglucosaminylglycopeptide beta-1,4-galactosyltransferase
EC numbers: 2.4.1.38 (beta-N-acetylglucosaminylglycopeptide beta-1,4-galactosyltransferase)
Source identifiers: MetaCyc RXN-15276
MetaNetX MNXR119255
